Target: PLA2G4B
Organism: Homo sapiens
Identifier: P0C869
Protein name: Cytosolic phospholipase A2 beta

Regulation collected from pathway and interaction resources:
- Signalling regulators without a cited paper, each activates PLA2G4B: ATF6B, CMC1, EPHB2, GNA11, GNA13, GNAQ, GNAS, PRELID3B, PRKACA, PRKCA [KEGG]; MAPK1, PLCG1 [KEGG, Wang]; MAPK3, PLCG2 [Wang]
- hsa-miR-338 targets the mRNA of PLA2G4B [miRTarBase; PMID 18991333]
- Binding partners, no direction known: EPHB2 [KEGG]; MAPK1 [KEGG]; MAPK8 [KEGG]

Intercellular roles and location: ecm, extracellular, intracellular, receptor